# SAS2

Organism: Saccharomyces cerevisiae
Source: iPTMnet
Note: the organism is that of the substrates

Substrates (acetylation sites) (1):
- SAS2 (histone acetyltransferase): K168 (UniProt); PMID 22020126
